Pathway: L-histidine biosynthesis
Organism: Acinetobacter baumannii (strain AB0057)

Class: Amino-acid biosynthesis

Sub-pathway: L-histidine from 5-phospho-alpha-D-ribose 1-diphosphate
Step 1 of 9: ATP phosphoribosyltransferase regulatory subunit, gene hisZ (AB57_1314), UniProt B7IAF3
  Location: Cytoplasm
  Function: Required for the first step of histidine biosynthesis. May allow the feedback regulation of ATP phosphoribosyltransferase activity by histidine.
  Evidence for the pathway: by sequence model
Step 4 of 9: 1-(5-phosphoribosyl)-5-[(5-phosphoribosylamino)methylideneamino] imidazole-4-carboxamide isomerase, gene hisA (AB57_3687), UniProt B7IBD1, EC 5.3.1.16
  1-(5-phospho-beta-D-ribosyl)-5-[(5-phospho-beta-D-ribosylamino)methylideneamino]imidazole-4-carboxamide = 5-[(5-phospho-1-deoxy-D-ribulos-1-ylimino)methylamino]-1-(5-phospho-beta-D-ribosyl)imidazole-4-carboxamide [RHEA:15469]
  Location: Cytoplasm
  Evidence for the pathway: by sequence model
Step 5 of 9: Imidazole glycerol phosphate synthase subunit HisF, gene hisF (AB57_3693), UniProt B7IBD7, EC 4.3.2.10
  5-[(5-phospho-1-deoxy-D-ribulos-1-ylimino)methylamino]-1-(5-phospho-beta-D-ribosyl)imidazole-4-carboxamide + L-glutamine = D-erythro-1-(imidazol-4-yl)glycerol 3-phosphate + 5-amino-1-(5-phospho-beta-D-ribosyl)imidazole-4-carboxamide + L-glutamate + H(+) [RHEA:24793]
  Location: Cytoplasm
  Function: IGPS catalyzes the conversion of PRFAR and glutamine to IGP, AICAR and glutamate. The HisF subunit catalyzes the cyclization activity that produces IGP and AICAR from PRFAR using the ammonia provided by the HisH subunit.
  Evidence for the pathway: by sequence model
Step 7 of 9: Histidinol-phosphate aminotransferase, gene hisC (AB57_0737), UniProt B7I6C5, EC 2.6.1.9
  L-histidinol phosphate + 2-oxoglutarate = 3-(imidazol-4-yl)-2-oxopropyl phosphate + L-glutamate [RHEA:23744]
  Cofactors: pyridoxal 5'-phosphate
  Evidence for the pathway: by sequence model
